TCAIM (Homo sapiens): relations recorded in Comparative Toxicogenomics Database
This database curates links between chemicals and genes. Its gene-to-gene pairs are inferred by rule, often only because both genes are linked to the same chemical, so the cited papers may not show a direct effect.

TCAIM has its expression controlled by NOG [PMID 27188386].
TCAIM is affected by (+)-catechin [PMID 24763279]; 17beta-estradiol [PMID 19167446]; Lactic Acid [PMID 30851411]; all-trans-retinoic acid [PMID 33167477]; amiodarone [PMID 19774075]; belinostat [PMID 27188386]; benzo[a]pyrene [PMID 27901495]; bisphenol A [PMID 29275510, 36232920]; butanal [PMID 26079696]; cisplatin [PMID 27392435]; copper(II) sulfate [PMID 19549813]; cyclosporin A [PMID 20106945, 25562108]; dicrotophos [PMID 28302478]; dorsomorphin [PMID 27188386]; doxorubicin [PMID 29803840]; entinostat [PMID 26272509, 27188386]; ethyl methanesulfonate [PMID 23649840]; formaldehyde [PMID 23649840]; gold molecular entity [PMID 34973136]; methyl methanesulfonate [PMID 23649840]; methylmercury chloride [PMID 28001369]; paracetamol [PMID 21420995, 25704631, 29067470]; pentanal [PMID 26079696]; phenylmercury acetate [PMID 26272509, 27188386]; sodium arsenite [PMID 28595984, 34032870].
TCAIM is affected by trichostatin A [PMID 24935251]; valproic acid [PMID 23179753, 24935251, 25979313, 28001369, 29154799]; zoledronic acid [PMID 20977926].